MNXR168108: reaction in the MetaNetX namespace

Reaction: GDP + a ganglioside Fuc-GM1 (d18:1(4E)) = a ganglioside GM1 (d18:1(4E)) + GDP-beta-L-fucose
Not balanced or not checked.
Compounds:
- GDP (MNXM1103285; chebi:58189), C10H12N5O11P2, charge -3, SMILES NC1=NC2=C(N=CN2[C@@H]2O[C@H](COP(=O)([O-])OP(=O)([O-])[O-])[C@@H](O)[C@H]2O)C(=O)N1
- a ganglioside Fuc-GM1 (d18:1(4E)) (MNXM41354; chebi:78607), C62H105N3O35*, charge -1, SMILES [*]C(=O)N[C@@H](CO[C@@H]1O[C@H](CO)[C@@H](O[C@@H]2O[C@H](CO)[C@H](O[C@@H]3O[C@H](CO)[C@H](O)[C@H](O[C@@H]4O[C@H](CO)[C@H](O)[C@H](O)[C@H]4O[C@@H]4O[C@@H](C)[C@@H](O)[C@@H](O)[C@@H]4O)[C@H]3NC(C)=O)[C@H](O[C@]3(C(=O)[O-])C[C@H](O)[C@@H](NC(C)=O)[C@H]([C@H](O)[C@H](O)CO)O3)[C@H]2O)[C@H](O)[C@H]1O)[C@H](O)/C=C/CCCCCCCCCCCCC
- a ganglioside GM1 (d18:1(4E)) (MNXM1105922; chebi:77709), C56H95N3O31*, charge -1, SMILES [*]C(=O)N[C@@H](CO[C@@H]1O[C@H](CO)[C@@H](O[C@@H]2O[C@H](CO)[C@H](O[C@@H]3O[C@H](CO)[C@H](O)[C@H](O[C@@H]4O[C@H](CO)[C@H](O)[C@H](O)[C@H]4O)[C@H]3NC(C)=O)[C@H](O[C@]3(C(=O)[O-])C[C@H](O)[C@@H](NC(C)=O)[C@H]([C@H](O)[C@H](O)CO)O3)[C@H]2O)[C@H](O)[C@H]1O)[C@H](O)/C=C/CCCCCCCCCCCCC
- GDP-beta-L-fucose (MNXM1364176; chebi:57273), C16H23N5O15P2, charge -2, SMILES C[C@@H]1O[C@H](OP(=O)([O-])OP(=O)([O-])OC[C@H]2O[C@@H](N3C=NC4=C3N=C(N)NC4=O)[C@H](O)[C@@H]2O)[C@@H](O)[C@H](O)[C@@H]1O

The same reaction in each source database:
- Rhea 42040: a ganglioside GM1 (d18:1(4E)) + GDP-beta-L-fucose = a ganglioside Fuc-GM1 (d18:1(4E)) + GDP + H(+)
